Drug: Delparantag (USAN/INN)
KEGG drug D10343

## Properties
* Formula: C56H79N13O12
* Exact mass: 1125.5971
* Mol weight: 1126.31

## Efficacy
* Neutralizer (heparin)

## Comment
* Restoration of normal coagulation (heparin antagonist)

## Cross-references
* CAS: 872454-31-4
* PubChem: 172232437
* ChEBI: 177753
